Possible Homo sapiens genes, matched automatically to the figure's text: ABI1, ABCC5, RPN1, ABI2

Caption: ABA regulation of stomatal closure during drought stress. An increased level of endogenous ABA in response to drought activates a signal transduction pathway that involves a sequence of events such as the elevation of the cytosolic Ca2+ level, which consequently activates the anion channels (S-type and R-type), which leads to membrane depolarization. The latter activate GORK, which is responsible for extruding K+ from the guard cells. Simultaneous with the efflux of K+, an efflux of water is observed. Together, these events lead to a decrease in the turgor of the guard cells and to stomatal closure under drought conditions. The sequence of events, which is explained in detail in the main text and presented in green in the figure, is the core of the reactions that are induced or inhibited by different proteins that are activated by ABA. Blue arrows indicate activation, while red blunt ended lines indicate inhibition.
Paper: Open or Close the Gate – Stomata Action Under the Control of Phytohormones in Drought Stress Conditions. Agata Daszkowska-Golec, et al. Front Plant Sci. 2013;4:138. PMC3652521, F4
Pathway figure: ABA regulation of stomatal closure during drought stress
